Organism: Arabidopsis thaliana
Source: PlantGSEA

Genes (20):
- TPPD (Haloacid dehalogenase-like hydrolase (HAD) superfamily protein)
- TPPH (Haloacid dehalogenase-like hydrolase (HAD) superfamily protein)
- TPPI (Haloacid dehalogenase-like hydrolase (HAD) superfamily protein)
- TPPJ (Haloacid dehalogenase-like hydrolase (HAD) superfamily protein)
- AT2G25870 (haloacid dehalogenase-like hydrolase family protein)
- TPS3 (trehalose-phosphatase/synthase 3)
- ATTPS6 (UDP-Glycosyltransferase / trehalose-phosphatase family protein)
- TPPF (Haloacid dehalogenase-like hydrolase (HAD) superfamily protein)
- TPS9 (trehalose-phosphatase/synthase 9)
- TPS4 (trehalose-6-phosphatase synthase S4)
- TPPE (Haloacid dehalogenase-like hydrolase (HAD) superfamily protein)
- TPPG (Haloacid dehalogenase-like hydrolase (HAD) superfamily protein)
- ATTPPA (Haloacid dehalogenase-like hydrolase (HAD) superfamily protein)
- TPS5 (trehalose phosphatase/synthase 5)
- TPS11 (trehalose phosphatase/synthase 11)
- TPS2 (trehalose-6-phosphate synthase)
- TPS1 (trehalose-6-phosphate synthase)
- TPS10 (trehalose phosphate synthase)
- TPPC (Haloacid dehalogenase-like hydrolase (HAD) superfamily protein)
- TPPB (trehalose-6-phosphate phosphatase)

Gene set: TREHALOSE_BIOSYNTHESIS_I
trehalose biosynthesis I
Collection: other
